MIBiG BGC0002467: thermochelin

Organism: Thermocrispum agreste DSM 44070 (NCBI taxon 1111738)
Biosynthetic class: NRPS, Type I
Locus: NZ_KE386603.1, positions 303612-334587
Annotation: completeness unknown, quality questionable.

Compounds
- thermochelin: C26H44N8O11, 644.3130 Da; SMILES CC(N[C@@H](CCCN(O)C(C)=O)C(N[C@@H](CCC(N)=O)C(N(O)CCC[C@@H]1NC([C@H](CCCN(O)C(C)=O)NC1=O)=O)=O)=O)=O; bioactivity: Other; structure evidence: Other (antiSMASH based prediction) [doi:10.4028/www.scientific.net/SSP.262.501]

Genes, in cluster order
- theJ (YWY_RS0111585, WP_028847737.1): Transcriptional regulator (TetR family). predicted role: regulatory
- theK (YWY_RS0111590, WP_028847738.1): Hypothetical protein
- theL (YWY_RS0111595, WP_028847739.1): Acyl-CoA synthetase. predicted role: biosynthetic, additional; domain order AMP-binding
- theM (YWY_RS0111600, WP_028847740.1): Formyltransferase. predicted role: biosynthetic, additional; EC 2.1.2.9
- theA (YWY_RS0111605, WP_028847741.1): L-ornithine monooxygenase. predicted role: biosynthetic; domains Orn_monoox
- theB (YWY_RS21605, WP_245566645.1): NRPS. predicted role: biosynthetic; domain order Condensation_Starter - AMP-binding - PCP - Epimerization - TIGR01720 - Cglyc - AMP-binding - PCP - Epimerization - TIGR01720 - Condensation_DCL - AMP-binding - PCP - Condensation_LCL - AMP-binding - PCP - Condensation_LCL
- theC (YWY_RS0111615, WP_028847742.1): MbtH-like protein. predicted role: biosynthetic, additional
- theD (YWY_RS0111620, WP_028847743.1): ABC-Transporter. predicted role: transport
- theE (YWY_RS0111625, WP_028847744.1): ABC-Transporter. predicted role: transport
- theF (YWY_RS0111630, WP_051310166.1): Nitroreductase. predicted role: biosynthetic, additional; domains PF00881
- theG (YWY_RS0111635, WP_028847746.1): Acetyl-CoA acetyltransferase. predicted role: biosynthetic, additional; domains ketoacyl-synt; EC 2.3.1.16
- theH (YWY_RS21610, WP_084609202.1): Acyl-CoA synthetase
- theI (YWY_RS23295, WP_084609203.1): Transcriptional regulator (TetR family). predicted role: regulatory

References: doi:10.4028/www.scientific.net/SSP.262.501, doi:10.4028/www.scientific.net/ssp.262.501